# colchicine
Type: synthetic organic, approved drug

Targets:
1. bromodomain containing 4 [BRD4] (inhibitor, inhibition; pKd 4.7; human; PMID 24272870)
2. Glycine Receptor (All subtypes) (subunit-specific, inhibition; α2 > α1; PMID 9681937)
3. glycine receptor α1 subunit [GLRA1] (antagonist, selective; pIC50 3.5; human)
4. glycine receptor α2 subunit [GLRA2] (antagonist, selective; pIC50 4.2; human)
5. TAS2R46 [TAS2R46] (agonist; pEC50 2.8; human; PMID 20022913)
6. TAS2R4 [TAS2R4] (agonist; pEC50 3.0; human; PMID 20022913)
7. tubulin beta class I [TUBB] (inhibitor, inhibition; pIC50 8.0; human; PMID 16504507)